Regulated entity: PHACTR3
Type: protein
Organism: Homo sapiens
Identifier: Q96KR7
Protein name: Phosphatase and actin regulator 3

Curated causal relations that act on it:
- CDK5 (Cyclin-dependent kinase 5) down-regulates the quantity of PHACTR3 by phosphorylation at Ser318 (QGRESKGsPKKRLDV).
  Evidence (PMID 21487013; Rattus norvegicus, neuron): We show that scapinin is phosphorylated at a highly conserved site in the central region of the protein (Ser-277) by Cdk5 in vitro. Expression of a scapinin phospho-mimetic mutant (S277D) restored normal axon elongation without affecting actin binding. Instead, phosphorylated scapinin was sequestered in the cytoplasm of neurons and away from the axon.